Type: protein
Organism: Homo sapiens

Targets:
[this protein] is a component of [this protein]/DNMT3A (complex). PMID 12145218
[this protein] is a component of [this protein]/DNMT3B (complex). PMID 12145218
[this protein] increases the expression of BAG1 by transcriptional regulation (indirect). PMID 18413740
[this protein] increases the expression of BAG3 by transcriptional regulation (indirect). PMID 18413740
[this protein] increases the expression of BAG4 by transcriptional regulation (indirect). PMID 18413740
[this protein] represses the expression of ESR1 by transcriptional regulation (indirect). PMID 23242655
[this protein] represses the expression of FOXP3 by transcriptional regulation. PMID 32905139
[this protein] represses the expression of GAD1 by transcriptional regulation (indirect). PMID 19029285
[this protein] represses the expression of IL32 by transcriptional regulation (indirect). PMID 20889550
[this protein] represses the expression of MBD2 by transcriptional regulation (indirect). PMID 15618232
[this protein] represses the expression of RELN by transcriptional regulation (indirect). PMID 19029285

Regulator: DNMT1
Identifier: P26358
Protein name: DNA (cytosine-5)-methyltransferase 1